# TNK2
Type: protein
Organism: Homo sapiens
Identifier: Q07912
Protein name: Activated CDC42 kinase 1

Curated causal relations that act on it:
1. PDGFRB (Platelet-derived growth factor receptor beta) up-regulates the activity of TNK2 by phosphorylation at Tyr635 (PLPPPPAyDDVAQDE).
  Evidence (PMID 25257795; Homo sapiens, U-87MG cell): Mutational analysis suggested that Y635 of ACK1 is a PDGFR-β phosphorylation site and that the ACK1 Y635F mutant abrogated the sequential activation of AKT.
2. SRC (Proto-oncogene tyrosine-protein kinase Src) up-regulates the activity of TNK2 by phosphorylation at Tyr860 (KVSSTHYyLLPERPS), Tyr859 (KKVSSTHyYLLPERP).
  Evidence (PMID 36178070; in vitro): We identified two Src phosphorylation sites within the MHR (Y859, Y860). Addition of Src-phosphorylated MHR to the Ack1 KD enhanced enzymatic activity.
  Evidence (PMID 26677978; Homo sapiens): Dasatinib sensitivity in samples from patients with TNK2 mutations ( xref ) could result from either direct inhibition of TNK2 kinase activity itself, or indirectly through inhibition of SRC kinases by dasatinib, since SRC can activate TNK2 by directly phosphorylating the TNK2 activation loop ( xref ). In addition to phosphorylation in response to EGFR signaling, TNK2 can also be activated by other receptor tyrosine kinases ( xref ), and phosphorylation of the TNK2 activation loop by SRC is required for its kinase activity ( xref ).
3. TNK2 (Activated CDC42 kinase 1) up-regulates the activity of TNK2 by phosphorylation at Tyr284 (LPQNDDHyVMQEHRK).
  Evidence (PMID 16472662; in vitro): Purified ACK1 undergoes autophosphorylation at Tyr284, and autophosphorylation increases kinase activity
4. TNK2 (Activated CDC42 kinase 1) up-regulates TNK2 by phosphorylation at Tyr284 (LPQNDDHyVMQEHRK).
  Evidence (PMID 14506255; Homo sapiens): Purified ack1 undergoes autophosphorylation, and autophosphorylation enhances kinase activity. We identified tyr284 in the activation loop of ack1 as the primary autophosphorylation site using mass spectrometry.